Complex: SUMF1 formylglycine-generating complex
Organism: Homo sapiens
Complex Portal accession: CPX-27463
Also called: C-alpha-formylglycine-generating complex
Assembly: Homodimer

Catalyzes the conversion of cysteine to 3-oxoalanine/formylglycine (FGly) in a consensus sequence within the catalytic domain of sulfatases leading to their post-translational activation. The enzyme facilitates the breakdown of sulfate esters by causing the oxidation of a cysteine residue within the sulfatase substrate, leading to the formation of an active site 3-oxoalanine residue.

Gene Ontology: catalytic complex (GO:1902494); formylglycine-generating oxidase activity (GO:0120147); endoplasmic reticulum (GO:0005783)

Components:
1. copper(2+) (CHEBI:29036)
2. SUMF1 (Formylglycine-generating enzyme, UniProt Q8NBK3), 2 copies

Disease: A clinically and biochemically heterogeneous disorder caused by the simultaneous impairment of all sulfatases, due to defective post-translational modification and activation. It combines features of individual sulfatase deficiencies such as metachromatic leukodystrophy, mucopolysaccharidosis, chondrodysplasia punctata, hydrocephalus, ichthyosis, neurologic deterioration and developmental delay [Orphanet:585].
EC: 1.8.3.7
Rhea reactions: RHEA:51152
Evidence: physical interaction evidence used in manual assertion (ECO:0000353); intact:EBI-27039449
References: PMID 25931126, PMID 38540990, PMID 15962010